Protein wzxE (wzxE, b3792, UniProt P0AAA7)

Organism: Escherichia coli K-12 MG1655
Location: Cell inner membrane; Multi-pass membrane protein
General function: Involved in polysaccharide biosynthetic process
Specific function: Specific function unknown

Pathways:
Secondary Metabolites: enterobacterial common antigen biosynthesis (PW000959); Secondary Metabolites: enterobacterial common antigen biosynthesis 2 (PW002045); Secondary Metabolites: enterobacterial common antigen biosynthesis 3 (PW002046)

Metabolites:
Undecaprenyl-diphospho N-acetylglucosamine-N-acetylmannosaminuronate-N-acetamido-4,6-dideoxy-D-galactose

Gene Ontology:
Component: cell part; membrane
Process: carbohydrate metabolic process; metabolic process; polysaccharide biosynthetic process; polysaccharide metabolic process; primary metabolic process

References:
PMID 9278503, PMID 15919996, PMID 1379743, PMID 16738553